Enzyme: CDC25B
Organism: Homo sapiens
Modification: dephosphorylation
Protein name: M-phase inducer phosphatase 2

Substrates and sites (the sources may list a subunit or partner of the modifying enzyme):
CDK1: Thr14 [DEPOD, SIGNOR; PMID 8440392, 8617791, 25384584]; Tyr15 [DEPOD, SIGNOR; PMID 8440392, 8617791, 25384584]